Galactose metabolism in an organism that the file does not name
Subsystem of OptFlux repository model iMF721, a genome-scale metabolic model of an organism that the file does not name. It holds 3 reactions and 3 genes.
The model file names no subsystems; reactions are grouped by the subsystem or pathway that their identifiers have in BiGG, VMH, KEGG or MetaCyc, so a group may be only a fragment of its pathway.

1. ATP:D-galactose 1-phosphotransferase (rxn00808), EC 2.7.1.6
   ATP + Galactose ⇌ ADP + D-Galactose 1-phosphate  (cytosol)
   Genes: PSHAa1769

2. UTP:alpha-D-hexose-1-phosphate uridylyltransferase (rxn00355), EC 2.7.7.10
   UTP + D-Galactose 1-phosphate ⇌ PPi + UDP-galactose  (cytosol)
   Genes: PSHAa1770

3. UDPglucose 4-epimerase (rxn00214), EC 5.1.3.2
   UDP-glucose ⇌ UDP-galactose  (cytosol)
   Genes: PSHAa0469